A drug

Properties:
Formula: C30H16O8
Exact mass: 504.0845
Mol weight: 504.44
Source: Hypericum perforatum

Efficacy:
Antineoplastic

This drug is Hypericin (USAN).
KEGG drug D12433

Comment:
containing enantiomers
Topical photodynamic therapy for cutaneous T- cell lymphoma (CTCL) lesions
Same as: C07606
Chemical structure group: DG03268

Cross-references:
CAS: 1372719-41-9
PubChem: 497620846
